EC 4.2.1.66: cyanide hydratase (BRENDA)
Reaction: Formamide = cyanide + H2O
Class: Lyases > Carbon-oxygen lyases > Hydro-lyases
Synonyms: More, hydratase, cyanide, formamide dehydratase, CHT, Formamide hydrolyase, formamide hydrolase, formamide hydro-lyase (cyanide-forming), formamide hydro-lyase, NitAn1
KEGG pathways: Cyanoamino acid metabolism; Microbial metabolism in diverse environments
MetaCyc pathways: acrylonitrile degradation I; cyanide detoxification II
BRENDA pathways: degradation of aromatic, nitrogen containing compounds

Fry, W.E.; Millar, R.L. Cyanide degradion by an enzyme from Stemphylium loti (1972), Arch. Biochem. Biophys., 151, 468-474.
Organisms: Stemphylium loti
Substrates and products: HCN + H2O -> formamide
Inhibitors (-): not inhibited by EDTA, NH4Cl, KCl, MgCl2, CaCl2; NaF
KM: 15-20 mM for CN-
Source tissue: spore
pH optimum: 7-9
Thermal stability: 25 °C (50% loss of activity in 2 days)
Storage: 4°C, 5-10% loss of activity per week

Nazly, N.; Knowles, C.J. Cyanide degradation by immobilised fungi (1981), Biotechnol. Lett., 3, 363-368.
Organisms: Stemphylium loti
Substrates and products: HCN + H2O -> formamide

Miller, J.; Conn, E.E. Metabolism of hydrogen cyanide by higher plants (1980), Plant Physiol., 65, 1199-1202.
Organisms: Microdochium sorghi
Substrates and products: HCN + H2O -> formamide
Organism: no activity in higher plants

Wang, P.; VanEtten, H.D. Cloning and properties of a cyanide hydratase gene from the phytopathogenic fungus Gloeocercospora sorghi (1992), Biochem. Biophys. Res. Commun., 187, 1048-1054.
Organisms: Colletotrichum graminicola, Microdochium sorghi
Protein: cht (P32964) [Microdochium sorghi]
Substrates and products: HCN + H2O -> formamide [Colletotrichum graminicola, Microdochium sorghi]
Post-translational modification: side-chain modification (N-glycosylation possibly at residue 286-288) [Microdochium sorghi]
Subunits: polymer (x * 45000, SDS-PAGE) [Microdochium sorghi]; polymer (x * 40900, calculation from sequence of cDNA) [Microdochium sorghi]
Molecular weight: 40900 Da (x * 40900, calculation from sequence of cDNA) [Microdochium sorghi]; 45000 Da (x * 45000, SDS-PAGE) [Microdochium sorghi]; 300000-1000000 Da (gel filtration) [Microdochium sorghi]

Wang, P.; Matthews, D.E.; VanEtten, H.D. Purification and characterization of cyanide hydratase from the phytopathogenic fungus Gloeocercospora sorghi (1992), Arch. Biochem. Biophys., 298, 569-575.
Organisms: Aspergillus nidulans, Bipolaris sorghicola, Colletotrichum graminicola, Colletotrichum magnum, Curvularia lunata, Exserohilum turcicum, Fusarium verticillioides, Macrophomina phaseolina, Microdochium sorghi, Periconia circinata, Stemphylium vesicarium
Substrates and products: HCN + H2O -> formamide [Aspergillus nidulans, Fusarium verticillioides, Microdochium sorghi, Colletotrichum graminicola, Curvularia lunata, Bipolaris sorghicola, Macrophomina phaseolina, Periconia circinata, Colletotrichum magnum, Exserohilum turcicum, Stemphylium vesicarium]
Inhibitors (-): Hg2+ [Microdochium sorghi]; not inhibited by Ag+, Zn2+, Cu2+, iodoacetamide [Microdochium sorghi]; p-chloromercuribenzoate [Microdochium sorghi]
Specific activity: 555 µmol/min/mg [Microdochium sorghi]
Subunits: polymer (x * 45000, SDS-PAGE) [Microdochium sorghi]
Molecular weight: 45000 Da (x * 45000, SDS-PAGE) [Microdochium sorghi]; 300000-1000000 Da (gel filtration) [Microdochium sorghi]
Storage: -80°C, more than 2 years [Microdochium sorghi]

Cluness, M.J.; Turner, P.; Clements, E.; Brown, D.T.; O'Reilly, C. Purification and properties of cyanide hydratase from Fusarium lateritium and analysis of the corresponding chy1 gene (1993), J. Gen. Microbiol., 139, 1807-1815.
Organisms: Fusarium lateritium
Reaction and mechanism: formamide = cyanide + H2O (reaction proceeds irreversibly in opposite direction)
Substrates and products: HCN + H2O => formamide
Inhibitors (-): CN- (rapid inactivation above 150 mM)
KM: 43 mM for CN-
Specific activity: 1109 µmol/min/mg
Subunits: polymer (x * 43000, SDS-PAGE)
Molecular weight: 43000 Da (x * 43000, SDS-PAGE); 300000-400000 Da (gel filtration)
pH optimum: 8.5
Cloning: expression in Escherichia coli

Brown, D.T.; Turner, P.D.; O'Reilly, C. Expression of the cyanide hydratase enzyme from Fusarium lateritium in Escherichia coli and identification of an essential cysteine residue (1995), FEMS Microbiol. Lett., 134, 143-146.
Organisms: Fusarium lateritium
Substrates and products: HCN + H2O -> formamide
Cloning: expression in Escherichia coli

Ezzi, M.I.; Lynch, J.M. Cyanide catabolizing enzymes in Trichoderma spp. (2002), Enzyme Microb. Technol., 31, 1042-1047.
Organisms: Trichoderma spp.
Protein: several strains with varying levels of enzyme activity, constitutive expression of the gene encoding the enzyme
Natural substrates and products: HCN + H2O -> formamide (involved in HCN catabolism)
Substrates and products: HCN + H2O -> formamide
Activators (+): no induction of enzyme expression by cyanide in the different strains

Nolan, L.M.; Harnedy, P.A.; Turner, P.; Hearne, A.B.; O'Reilly, C. The cyanide hydratase enzyme of Fusarium lateritium also has nitrilase activity (2003), FEMS Microbiol. Lett., 221, 161-165.
Organisms: Fusarium lateritium
Protein: chy1 (P32963)
Reaction and mechanism: formamide = cyanide + H2O (Phe170 is an active site residue)
Substrates and products: acetonitrile + H2O -> ?; benzonitrile + H2O -> ? (best substrate for nitrilase activity); HCN + H2O -> formamide; the enzyme also shows low nitrilase activity, which is sufficient for the fungus to grow on acetonitrile, propionitrile, or benzonitrile as sole nitrogen source; propionitrile + H2O -> ?
Specific activity: cyanide hydratase and nitrilase activity
Variants: D275E (site-directed mutagenesis, 0-29% reduced activity compared to the wild-type enzyme); F170L (site-directed mutagenesis, inactive mutant compared to the wild-type enzyme); K136R (site-directed mutagenesis, 52% reduced activity compared to the wild-type enzyme); M302S (site-directed mutagenesis, 22% reduced activity compared to the wild-type enzyme); S13A (site-directed mutagenesis, 19-47% reduced activity compared to the wild-type enzyme); T12P (site-directed mutagenesis, inactive mutant); T12Q (site-directed mutagenesis, 10-48% reduced activity compared to the wild-type enzyme); V281A (site-directed mutagenesis, 8% reduced activity compared to the wild-type enzyme)
Cloning: overexpression of the wild-type and mutant enzymes in Escherichia coli XL1-Blue

O'Reilly, C.; Turner, P.D. The nitrilase family of CN hydrolyzing enzymes - a comparative study (2003), J. Appl. Microbiol., 95, 1161-1174.
Organisms: Fusarium lateritium, Fusarium oxysporum, Fusarium oxysporum N-10, Fusarium solani, Fusarium solani IMI 196840, Leptosphaeria maculans, Microdochium sorghi, Stemphylium loti, Fusarium solani IMI196840
Protein: pathogen of the cyanogenic plant Lotus corniculatus [Stemphylium loti]
Reaction and mechanism: formamide = cyanide + H2O (reaction mechanism) [Fusarium solani, Fusarium oxysporum, Stemphylium loti, Microdochium sorghi, Fusarium lateritium, Leptosphaeria maculans]
Substrates and products: acrylonitrile + H2O -> ? (about 0.05% of the activity with HCN) [Fusarium oxysporum, Fusarium oxysporum N-10]; crotononitrile + H2O -> ? (about 0.05% of the activity with HCN) [Fusarium oxysporum, Fusarium oxysporum N-10]; HCN + H2O -> formamide [Fusarium solani, Fusarium oxysporum, Stemphylium loti, Microdochium sorghi, Fusarium lateritium, Leptosphaeria maculans, Fusarium solani IMI196840, Fusarium solani IMI 196840, Fusarium oxysporum N-10]; methacrylonitrile + H2O -> ? (about 0.05% of the activity with HCN) [Fusarium oxysporum, Fusarium oxysporum N-10]; hydrolysis of a metal-cyano complex, tetracyanonickelate [Fusarium solani, Fusarium solani IMI196840, Fusarium solani IMI 196840]; low hydrolytic activity with a metal-cyano complex, tetracyanonickelate, the enzyme also shows nitrilase activity [Fusarium oxysporum, Fusarium oxysporum N-10]
Activators (+): cyanide (enzyme induction) [Stemphylium loti]
Variants: D275E (site-directed mutagenesis, 0-29% reduced activity compared to the wild-type enzyme) [Fusarium lateritium]; F170L (site-directed mutagenesis, inactive mutant compared to the wild-type enzyme) [Fusarium lateritium]; K136R (site-directed mutagenesis, 52% reduced activity compared to the wild-type enzyme) [Fusarium lateritium]; M302S (site-directed mutagenesis, 22% reduced activity compared to the wild-type enzyme) [Fusarium lateritium]; S13A (site-directed mutagenesis, 19-47% reduced activity compared to the wild-type enzyme) [Fusarium lateritium]; T12P (site-directed mutagenesis, inactive mutant) [Fusarium lateritium]; T12Q (site-directed mutagenesis, 10-48% reduced activity compared to the wild-type enzyme) [Fusarium lateritium]; V281A (site-directed mutagenesis, 8% reduced activity compared to the wild-type enzyme) [Fusarium lateritium]
Subunits: oligomer (x * 40000) [Fusarium solani, Fusarium oxysporum, Microdochium sorghi, Fusarium lateritium]; tetramer (n * 40000) [Leptosphaeria maculans]
Molecular weight: 40000 Da (x * 40000) [Fusarium solani, Fusarium oxysporum, Microdochium sorghi, Fusarium lateritium]; 40000 Da (n * 40000) [Leptosphaeria maculans]; 160000 Da [Leptosphaeria maculans]; 300000 Da (above) [Fusarium solani, Fusarium lateritium]
pH range: broad range [Stemphylium loti]
Cloning: DNA sequence analysis [Fusarium solani, Microdochium sorghi, Fusarium lateritium]
Names used: formamide hydrolase [Fusarium solani, Fusarium oxysporum, Stemphylium loti, Microdochium sorghi, Fusarium lateritium, Leptosphaeria maculans]; the enzyme belongs to the nitrilase family of CN hydrolyzing enzymes [Fusarium solani, Fusarium oxysporum, Stemphylium loti, Microdochium sorghi, Fusarium lateritium, Leptosphaeria maculans]

Mak, K.K.W.; Yanase, H.; Renneberg, R. Novel optical biotest for determination of cyanide traces in marine fish using microbial cyanide hydratase and formate dehydrogenase (2005), Microchim. Acta, 149, 131-135.
Organisms: Fusarium oxysporum
Source tissue: mycelium
Application: analysis (optical biotest for determination of cyanide traces in marine fish using microbial cyanide hydratase and formate dehydrogenase)

Zhou, X.; Xu, S.; Liu, L.; Chen, J. Degradation of cyanide by Trichoderma mutants constructed by restriction enzyme mediated integration (REMI) (2007), Biores. Technol., 98, 2958-2962.
Organisms: Trichoderma koningii, Trichoderma koningii T30
Variants: REMI technique is used to construct mutants with improved cyanide-degradation ability from biocontrol fungus Trichoderma koningii strain T30. Transformants TkA9 (0.00553 mM formamide formed per h and mg protein) from T30 and Th64 (5.35 mM formamide formed per h and mg protein) from T21 had higher cyanide hydratase activity than other transformants and their wild strains [Trichoderma koningii]

Woodward, J.D.; Weber, B.W.; Scheffer, M.P.; Benedik, M.J.; Hoenger, A.; Sewell, B.T. Helical structure of unidirectionally shadowed metal replicas of cyanide hydratase from Gloeocercospora sorghi (2007), J. Struct. Biol., 161, 111-119.
Organisms: Microdochium sorghi
Molecular weight: the helical structure of cyanide hydratase is determined at a resolution of about 33 A by applying the iterative helical real-space reconstruction method algorithm to freeze-dried unidirectionally shadowed filaments. These filaments are left-handed
Cloning: expression in Escherichia coli BL21

Basile, L.J.; Willson, R.C.; Sewell, B.T.; Benedik, M.J. Genome mining of cyanide-degrading nitrilases from filamentous fungi (2008), Appl. Microbiol. Biotechnol., 80, 427-435.
Organisms: Aspergillus nidulans, Fusarium graminearum, Neurospora crassa, Microdochium sorghi
Protein: cht (P32964) [Microdochium sorghi]
Natural substrates and products: HCN + H2O -> formamide [Aspergillus nidulans, Neurospora crassa, Fusarium graminearum, Microdochium sorghi]
Substrates and products: HCN + H2O -> formamide (emediation of cyanide-containing industrial wastewater analyzed) [Aspergillus nidulans, Neurospora crassa, Fusarium graminearum, Microdochium sorghi]
Activators (+): cyanide (expression induced in presence of) [Aspergillus nidulans, Neurospora crassa]
Inhibitors (-): rate of the reaction decreases at high substrate concentrations, indicative of substrate inhibition [Aspergillus nidulans, Neurospora crassa]
Specific activity: comparison of fungal nitrilases to determine best candidates for the remediation of cyanide-containing industrial wastewater, analysis according to relative specific activity, pH activity profile, thermal stability, and ability to remediate cyanide contaminated waste water from silver and copper electroplating baths [Fusarium graminearum]; comparison of fungal nitrilases to determine best candidates for the remediation of cyanide-containing industrial wastewater, enzyme of Aspergillus nidulans indicates highest reaction rate of the four fungal nitrilases compared in the study [Aspergillus nidulans]; comparison of fungal nitrilases to determine best candidates for the remediation of cyanide-containing industrial wastewater, lowest activity of the group of nitrilases compared in this study, does not reach maximum activity until 80 mM KCN [Microdochium sorghi]; comparison of fungal nitrilases to determine best candidates for the remediation of cyanide-containing industrial wastewater, most promising candidate isolated from Neurospora crassa, according to high activity over a wide range of pH values, stability for at least 48 h when incubated at temperatures ranging from 27°C to 43°C, highest rates at a substrate concentration of 20 mM KCN, maximal rates around 60 mM KCN [Neurospora crassa]
pH range: 5.2-9 (at least half-maximal activity between pH 5.2 and pH 9, widest range of activity in comparison to four other enzymes used in this study) [Neurospora crassa]; 5.2-9 (relatively wide range of >50% activity relative to its maximal rate) [Aspergillus nidulans]; 6-8.5 (at least half-maximal activity between approximately pH 6 and pH 8.5, narrower range of activity in comparison to four other enzymes used in this study) [Fusarium graminearum]; 6-8.5 (narrow range of activity in comparison to four other enzymes used in this study, more tolerant of higher than of lower pH values) [Microdochium sorghi]
Temperature range: 27-50 °C (incubated at 27°C, 37°C, 43°C, and 50°C, activity measured at time points ranging between 0 and 48 h, at 37°C and 43°C most stable with no loss of activity after 48 h at 37°C, about 40% of activity remaining after 48 h at 43°C, at 50°C activity below 5% by 48 h) [Neurospora crassa]
Thermal stability: 27-50 °C (incubated at 27°C, 37°C, 43°C, and 50°C, activity measured at time points ranging between 0 and 48 h, CHT of Gibberella zeae shows an initial increase in activity at lower temperatures, subsequent stability is similar to that of Neurospora crassa, gradual decrease in activity at 50°C) [Fusarium graminearum]; 27-50 °C (incubated at 27°C, 37°C, 43°C, and 50°C, activity measured at time points ranging between 0 and 48 h, enzyme of Aspergillus nidulans quickly looses activity at the two highest temperatures, and 50% of activity is lost after 48 h at 37°C) [Aspergillus nidulans]; 27-50 °C (incubated at 27°C, 37°C, 43°C, and 50°C, activity measured at time points ranging between 0 and 48 h, enzyme quickly looses activity at the two highest temperatures, 50% of activity is lost after 48 h at 37°C) [Microdochium sorghi]
Cloning: expressed in Escherichia coli, strains and plasmids listed [Aspergillus nidulans, Neurospora crassa, Fusarium graminearum, Microdochium sorghi]
Purification: recombinant protein, gel filtration [Aspergillus nidulans, Neurospora crassa, Fusarium graminearum, Microdochium sorghi]
Application: biotechnology (searching for enzymes in the bioremediation of cyanide-containing waste) [Aspergillus nidulans, Neurospora crassa, Fusarium graminearum, Microdochium sorghi]
Names used: CHT [Aspergillus nidulans, Neurospora crassa, Fusarium graminearum, Microdochium sorghi]

Dent, K.C.; Weber, B.W.; Benedik, M.J.; Sewell, B.T. The cyanide hydratase from Neurospora crassa forms a helix which has a dimeric repeat (2009), Appl. Microbiol. Biotechnol., 82, 271-278.
Organisms: Neurospora crassa
Specific activity: three-dimensional protein reconstruction, negative stain electron microscopy, three-dimensional reconstruction, comparative modeling and docking, recombinant cyanide hydratase fibers analyzed by iterative helical real space reconstruction, determination of left-handed D1 S5.4 symmetry with helical rise of 1.36 nm, different arrangement from other microbial nitrilases that display a reduced helical twist, assembly stabilized by two dyadic interactions between dimers across the one-start helical groove, stereoview of the docked model
Cloning: expressed in Escherichia coli, pET26b construct p3460, BL21(lambda-DE3) pLysS cells
Purification: recombinant protein, gel filtration and SDS-PAGE

Gupta, N.; Balomajumder, C.; Agarwal, V. Enzymatic mechanism and biochemistry for cyanide degradation: A review (2010), J. Hazard. Mater., 176, 1-13.
Organisms: Exserohilum turcicum, Fusarium lateritium, Fusarium oxysporum, Fusarium oxysporum CCMI 876, Fusarium solani, Microdochium sorghi, Stemphylium loti
Natural substrates and products: HCN + H2O <=> formamide (HCN is the most effective substrate) [Fusarium solani, Fusarium oxysporum, Stemphylium loti, Microdochium sorghi, Exserohilum turcicum, Fusarium lateritium, Fusarium oxysporum CCMI 876]
Substrates and products: acrylonitrile + H2O -> acrylamide [Fusarium oxysporum, Fusarium oxysporum CCMI 876]; crotononitrile + H2O -> crotonic acid amide [Fusarium oxysporum, Fusarium oxysporum CCMI 876]; methacrylonitrile + H2O -> 2-methylprop-2-enamide [Fusarium oxysporum, Fusarium oxysporum CCMI 876]; tetracyanonickelate II + H2O -> ? [Fusarium oxysporum, Fusarium oxysporum CCMI 876]
Inhibitors (-): EDTA, ammonium chloride, potassium chloride, magnesium chloride or calcium chloride do not inhibit the enzyme activity [Stemphylium loti]
Function: metabolism (this enzyme participates in cyanoamino acid metabolism) [Fusarium solani, Fusarium oxysporum, Stemphylium loti, Microdochium sorghi, Exserohilum turcicum, Fusarium lateritium]
Molecular weight: 300000 Da [Fusarium solani, Fusarium oxysporum, Stemphylium loti, Microdochium sorghi, Exserohilum turcicum]
pH optimum: 4-7 [Fusarium oxysporum]; 5.3-5.7 [Microdochium sorghi]; 6.5-7.5 (immobilized enzyme) [Stemphylium loti]; 7-9 (free enzyme) [Stemphylium loti]; 9-10.7 [Fusarium solani]
Thermal stability: 22-24 °C (the activity is totally lost by incubation of the mycelia for 16 h at 22-24°C) [Microdochium sorghi]
Storage: 4°C, 4 days, loss of 50% activity [Stemphylium loti]
Names used: formamide dehydratase [Fusarium solani, Fusarium oxysporum, Stemphylium loti, Microdochium sorghi, Exserohilum turcicum, Fusarium lateritium]; formamide hydro-lyase [Fusarium solani, Fusarium oxysporum, Stemphylium loti, Microdochium sorghi, Exserohilum turcicum, Fusarium lateritium]; formamide hydro-lyase (cyanide-forming) [Fusarium solani, Fusarium oxysporum, Stemphylium loti, Microdochium sorghi, Exserohilum turcicum, Fusarium lateritium]

Wang, S.; Liu, Y.; Li, Q.; Tong, Z.; Qin, Y.; Xu, J. Analysis of cyanide-degrading metabolism and optimization of culture condition for cyanide-degrading enzyme production from Alcaligenes sp. DN25 (2011), Huagong Xuebao, 62, 482-489.
Organisms: Alcaligenes sp., Alcaligenes sp. DN25
Function: metabolism (cyanide degradation is performed by co-functioning of the cyanide hydratase, an amidase, and a cyanide hydrolase, overview) [Alcaligenes sp.]
Application: strain DN25 shows high cyanide degradation activity and has a potential of industiral application [Alcaligenes sp.]

Rinagelová, A.; Kaplan, O.; Vesela, A.; Chmatal, M.; Krenkova, A.; Plihal, O.; Pasquarelli, F.; Cantarella, M.; Martinková, L. Cyanide hydratase from Aspergillus niger K10: Overproduction in Escherichia coli, purification, characterization and use in continuous cyanide degradation (2014), Process Biochem., 49, 445-450.
Organisms: Aspergillus niger, Aspergillus niger K-10
Natural substrates and products: cyanide + H2O -> formamide (100% activity) [Aspergillus niger, Aspergillus niger K-10]
Substrates and products: 2-cyanopyridine + 2 H2O -> pyridine 2-carboxylic acid + NH3 (0.76% activity compared to cyanide) [Aspergillus niger, Aspergillus niger K-10]; fumaronitrile + H2O -> ? (0.95% activity compared to cyanide) [Aspergillus niger, Aspergillus niger K-10]; almost no activity with benzonitrile, 3-cyanopyridine, 4-cyanopyridine, and phenylacetonitrile [Aspergillus niger, Aspergillus niger K-10]
KM: 3.7 mM for 2-Cyanopyridine (at pH 8.0 and 30°C) [Aspergillus niger]; 14.7 mM for Fumaronitrile (at pH 8.0 and 30°C) [Aspergillus niger]; 109 mM for cyanide (at pH 8.0 and 30°C) [Aspergillus niger]
Subunits: x * 40000, SDS-PAGE [Aspergillus niger]
Molecular weight: 40000 Da (x * 40000, SDS-PAGE) [Aspergillus niger]
pH optimum: 8-9 [Aspergillus niger]
pH range: 5.5-10.5 [Aspergillus niger]
Temperature optimum: 45 °C [Aspergillus niger]
pH stability: 5.5-10 (unstable below pH 5.5) [Aspergillus niger]
Thermal stability: 28-55 °C (the enzyme shows a half-life of 5.6 hat 28°C and is unstable at temperatures above 35°C. The enzyme is still active at 50°C with ca. 36% of its maximum activity, but nearly inactive at 55°C) [Aspergillus niger]
Cloning: expressed in Escherichia coli BL21-Gold(DE3) cells [Aspergillus niger]
Purification: Hi-Prep 16/10 Q FF column chromatography and Sephacryl S-200 gel filtration [Aspergillus niger]
Names used: CHT [Aspergillus niger]; NitAn1 [Aspergillus niger]

Martinkova, L.; Vesela, A.B.; Rinagelova, A.; Chmatal, M. Cyanide hydratases and cyanide dihydratases emerging tools in the biodegradation and biodetection of cyanide (2015), Appl. Microbiol. Biotechnol., 99, 8875-8882 .
Organisms: Fusarium lateritium
Protein: chy1 (P32963)
Variants: F170L (no activity); K136R/D275E/V281A/M302S (mutant enzyme shows lower activity); T12Q/S13A (mutant enzyme shows lower activity)
Application: analysis (tools in the biodegradation and biodetection of cyanide)
Names used: CHT

Kushwaha, M.; Kumar, V.; Mahajan, R.; Bhalla, T.C.; Chatterjee, S.; Akhter, Y. Molecular insights into the activity and mechanism of cyanide hydratase enzyme associated with cyanide biodegradation by Serratia marcescens (2018), Arch. Microbiol., 200, 971-977 .
Organisms: Serratia marcescens
Protein: WW4
Function: metabolism the enzyme is involved in cyanide degradation

Martinkova, L.; Chmatal, M. The integration of cyanide hydratase and tyrosinase catalysts enables effective degradation of cyanide and phenol in coking wastewaters (2016), Water Res., 102, 90-95 .
Organisms: Aspergillus niger, Aspergillus niger K10
Protein: A9QXE0 [Aspergillus niger, Aspergillus niger K10]
pH optimum: 8 (assay at) [Aspergillus niger]
Temperature optimum: 30 °C (assay at) [Aspergillus niger]
Application: environmental protection (the integration of cyanide hydratase and tyrosinase open up new possibilities for the bioremediation of wastewaters with complex pollution. Almost full degradation of free cyanide in the model and the real coking wastewaters is achieved by using a recombinant cyanide hydratase in the first step. The removal of cyanide, a strong inhibitor of tyrosinase, enables an effective degradation of phenols by this enzyme in the second step. Phenol is completely removed from a real coking wastewater within 20 h and cresols are removed by 66% under the same conditions) [Aspergillus niger]